Kinetic measurements of one enzymatic reaction
Rattus norvegicus: aldehyde dehydrogenase (NAD+) (EC 1.2.1.3).
  - forward direction; rate law Michaelis-Menten; pH 9.6, 25 °C; Vmax 4.165e-05 mol s^-1 g^-1, concentration(Propanal) 0.0033 M, Km(3-Acetylpyridine-adenine dinucleotide) 0.000216 M
Rattus norvegicus: aldehyde dehydrogenase [NAD(P)+] (EC 1.2.1.5).
  - forward direction; rate law Michaelis-Menten; pH 9.6, 25 °C; Vmax 7.65e-06 mol s^-1 g^-1, Km(3-Acetylpyridine-adenine dinucleotide) 0.000425 M, concentration(Propanal) 0.0033 M

Reaction: H2O + Propanal + 3-Acetylpyridine-adenine dinucleotide <-> H+ + Propanoate + Reduced 3-acetylpyridine-adenine dinucleotide (SABIO-RK)